Pathway figure: LmbM-catalyzed 6-epimerization of 11 to 24a
Paper: Studies of lincosamide formation complete the biosynthetic pathway for lincomycin A. Shao-An Wang, et al. Proc Natl Acad Sci U S A. 2020 Oct 6;117(40):24794-24801. PMC7547251, F5

Caption: (A) LmbM-catalyzed 6-epimerization of 11 to 24a. (B) AGME-catalyzed 6-epimerization of ADP-ᴅ-glycero-β-ᴅ-manno-heptose (30) to 31. (C) LmbM-catalyzed 4-epimerization of 20 to 23. (D) GALE-catalyzed 4-epimerization between UDP-α-ᴅ-glucose (32) and UDP-α-ᴅ-galactose (33).
